Becn1 (MGI:MGI:1891828)
Organism: Mus musculus
Type: Gene Ontology causal activity model

Annotated activities:
- Becn1 has identical protein binding; input Becn1 [PMID 27994061]
- Becn1 acts causally upstream of or within lysosome organization [PMID 18497889]
- Becn1 acts causally upstream of or within positive regulation of cardiac muscle hypertrophy [PMID 27994061]
- Becn1 acts causally upstream of or within response to other organism [PMID 9765397]
- Becn1 acts causally upstream of or within autophagy [PMID 12372286]
- Becn1 acts causally upstream of or within amyloid-beta metabolic process [PMID 18497889]
- Becn1 acts causally upstream of or within macroautophagy [PMID 14657337]
- Becn1 acts causally upstream of or within negative regulation of autophagosome assembly [PMID 27994061]
- Becn1 acts causally upstream of or within negative regulation of cell population proliferation [PMID 17589504]
- Becn1 acts causally upstream of or within negative regulation of autophagy [PMID 27994061]
- Becn1 acts causally upstream of or within negative regulation of programmed cell death [GO_REF:0000008]
- Becn1 acts causally upstream of or within neuron development [PMID 18497889]
- Becn1 acts causally upstream of or within regulation of catalytic activity [PMID 22493499]
- Becn1 has protein binding; input Atg14 [PMID 27994061]
- Becn1 has protein binding; input Ambra1 [PMID 17589504]
- Becn1 has protein binding; input Sh3glb1 [PMID 17891140]
- Becn1 has protein binding; input Gopc [PMID 12372286]
- Becn1 has protein binding; input Ptk2 [PMID 27994061]
- Becn1 has protein binding; input Slamf1 [PMID 22493499]
- Becn1 has protein binding; input Pik3c3 [PMID 27994061]
- Becn1 has protein binding; input Uvrag [PMID 27994061]
Other statements:
- Becn1 (located in autophagosome (part of blood vessel endothelial cell)) [PMID 23798385]
- Becn1 (located in cytoplasm) [PMID 17589504]
- Becn1 (located in cytoplasmic vesicle) [PMID 12372286]
- Becn1 (located in cytoskeleton) [PMID 9765397]
- Becn1 (located in membrane) [PMID 9765397]
- Becn1 (located in phagocytic vesicle) [PMID 22493499]
- Becn1 (located in trans-Golgi network) [PMID 12372286]
- Becn1 (part of protein-containing complex) [PMID 17891140]